CDP-4-dehydro-3,6-dideoxy-D-glucose epimer
KEGG compound C17326

Properties
Formula: C15H23N3O14P2
Exact mass: 531.0655
Mol weight: 531.30

Reactions
CDP-4-dehydro-3,6-dideoxy-D-glucose <=> CDP-4-dehydro-3,6-dideoxy-D-glucose epimer (R08708, EC 5.1.3.-)
CDP-4-dehydro-3,6-dideoxy-D-glucose epimer + NADH + H+ <=> CDP-ascarylose + NAD+ (R08709, EC 1.1.1.-)
CDP-4-dehydro-3,6-dideoxy-D-glucose epimer + NADPH + H+ <=> CDP-ascarylose + NADP+ (R08710, EC 1.1.1.-)

Pathways
O-Antigen nucleotide sugar biosynthesis (map00541)
Metabolic pathways (map01100)
Biosynthesis of nucleotide sugars (map01250)

Modules
CDP-Asc biosynthesis, Glc-1P => CDP-Asc (M01031)

Cross-references
PubChem: 96023690
ChEBI: 81010
J-GLOBAL: J2.806.268K
